MNXR164771: omega-hydroxyceramide transacylase

Reaction: a linoleate-containing triacyl-sn-glycerol (MNXM732990) + N-(30-hydroxytriacontanoyl)-phytosphingosine (MNXM819350) = a diacyl-sn-glycerol (MNXM743878) + ceramide E(C30:0)OP(C18:0) (MNXM819335)
Not balanced or not checked.
Compounds:
- a linoleate-containing triacyl-sn-glycerol (MNXM732990; metacycM:Linoleate-containing-TGs), C6H5O6*3, charge 0, SMILES [*]C(=O)OCC(COC([*])=O)OC([*])=O
- N-(30-hydroxytriacontanoyl)-phytosphingosine (MNXM819350; metacycM:CPD-22029), C48H97NO5, charge 0, SMILES CCCCCCCCCCCCCC[C@@H](O)[C@@H](O)[C@H](CO)NC(=O)CCCCCCCCCCCCCCCCCCCCCCCCCCCCCO
- a diacyl-sn-glycerol (MNXM743878; metacycM:Diacyl-sn-Glycerols), C3H5O3*3, charge 0, SMILES [*]OCC(CO[*])O[*]
- ceramide E(C30:0)OP(C18:0) (MNXM819335; metacycM:CPD-22002), C66H127NO6, charge 0, SMILES CCCCC/C=C\C/C=C\CCCCCCCC(=O)OCCCCCCCCCCCCCCCCCCCCCCCCCCCCCC(=O)N[C@@H](CO)[C@H](O)[C@H](O)CCCCCCCCCCCCCC
EC numbers: 2.3.1.296 (omega-hydroxyceramide transacylase)

The same reaction in each source database:
- MetaCyc RXN-20361: a linoleate-containing triacyl-sn-glycerol + N-(30-hydroxytriacontanoyl)-phytosphingosine => ceramide E(C30:0)OP(C18:0) + a diacyl-sn-glycerol
